MNXR187465: 3',5'-cyclic-nucleotide phosphodiesterase

Reaction: nucleoside 3',5'-cyclic phosphate + H2O = nucleoside 5'-phosphate
Mass and charge balanced.
Compounds:
- nucleoside 3',5'-cyclic phosphate (MNXM729179; chebi:18375), C5H7O5P*2, charge 0, SMILES [*][C@@H]1[C@@H]2OP(=O)(O)OC[C@H]2O[C@H]1[*]
- H2O (WATER; mnx:WATER), H2O, charge 0, SMILES [H]O[H]
- nucleoside 5'-phosphate (MNXM737906; chebi:16701), C5H9O6P*2, charge 0, SMILES [*][C@@H]1[C@H](O)[C@@H](COP(=O)(O)O)O[C@H]1[*]
EC numbers: 3.1.4.17 (3',5'-cyclic-nucleotide phosphodiesterase)

The same reaction in each source database:
- ModelSEED rxn47479: H2O + Cyclic-3-5-Nucleoside-Monophosphates = H+ + Nucleoside-Monophosphates
